Type: protein
Organism: Homo sapiens

Targets:
1. [this protein] up-regulates the activity of GNA15 by binding. PMID 37742189
2. [this protein] up-regulates the activity of GNAI1 by binding. PMID 31160049
3. [this protein] up-regulates the activity of GNAI3 by binding. PMID 31160049
4. [this protein] up-regulates the activity of GNAO1 by binding. PMID 31160049, PMID 37742189

Regulator: SSTR5
Identifier: P35346
Protein name: Somatostatin receptor type 5